PI4KB (Homo sapiens): relations recorded in Recon X
Pathway Commons derived these pairs by rule from the database's reactions. Any PMIDs belong to those reactions, and may not test the pair.

PI4KB catalyses a step that follows the step catalysed by CDIPT [PMID 164238, 2425833, 8110188, 8662589, 9148941, 9407135 and 1 more]; HCST [PMID 7624799, 7628435, 7713498, 8246984, 9113989, 9211928 and 5 more]; MTMR3 [PMID 7556092, 9148941, 9211928, 9367159, 10358929, 11676921]; OXSM [PMID 7556092, 7567999, 7961848, 9211928, 9295334, 9356448 and 3 more]; PIK3C2A [PMID 7624799, 7628435, 7713498, 7961848, 8246984, 9043658 and 8 more]; PIK3C2B [PMID 7624799, 7628435, 7713498, 7961848, 8246984, 9043658 and 8 more]; PIK3C2G [PMID 7624799, 7628435, 7713498, 7961848, 8246984, 9043658 and 8 more]; PIK3C3 [PMID 7624799, 7628435, 7713498, 8246984, 9043658, 9113989 and 7 more]; PIK3CA [PMID 7624799, 7628435, 7713498, 8246984, 9043658, 9113989 and 7 more]; PIK3CB [PMID 7624799, 7628435, 7713498, 8246984, 9113989, 9211928 and 5 more]; PIK3CD [PMID 7624799, 7628435, 7713498, 8246984, 9113989, 9211928 and 5 more]; PIK3CG [PMID 7624799, 7628435, 7713498, 8246984, 9043658, 9113989 and 7 more]; PIK3R1 [PMID 7624799, 7628435, 7713498, 8246984, 9113989, 9211928 and 5 more]; PIK3R2 [PMID 7624799, 7628435, 7713498, 8246984, 9113989, 9211928 and 5 more]; PIK3R3 [PMID 7624799, 7628435, 7713498, 8246984, 9113989, 9211928 and 5 more]; PIK3R5 [PMID 7624799, 7628435, 7713498, 8246984, 9113989, 9211928 and 5 more]; PIP4K2A [PMID 9043658, 9211928, 9367159, 10231032, 10358929, 11493657]; PIP4K2B [PMID 9043658, 9211928, 9367159, 10231032, 10358929, 11493657]; PIP4K2C [PMID 9043658, 9211928, 9367159, 10231032, 10358929, 11493657]; PIP5K1A [PMID 7961848, 9211928, 9367159, 9660759, 10231032, 10358929 and 1 more]; PIP5K1B [PMID 7961848, 9211928, 9367159, 9660759, 10231032, 10358929 and 1 more]; PIP5K1C [PMID 7961848, 9211928, 9367159, 9660759, 10231032, 10358929 and 1 more]; PLD2 [PMID 164238, 3135804, 8662589, 12324459]; TPTE2 [PMID 7556092, 9043658, 9211928, 9367831, 10358929, 11493657].
PI4KB catalyses a step that precedes the step catalysed by HCST [PMID 164238, 2174051, 7624799, 7713498, 8246984, 8662589 and 10 more]; INPP5B [PMID 7721860, 7761412, 9211928, 9367159, 10358929, 10764818 and 1 more]; INPP5E [PMID 7721860, 7761412, 9211928, 9367159, 10358929, 10764818 and 1 more]; OCRL [PMID 7721860, 7761412, 9211928, 9367159, 10358929, 10764818 and 1 more]; OXSM [PMID 7556092, 7567999, 7961848, 9211928, 9295334, 9356448 and 3 more]; PIK3C2A [PMID 164238, 7624799, 7713498, 7961848, 8246984, 8662589 and 18 more]; PIK3C2B [PMID 164238, 7624799, 7713498, 7961848, 8246984, 8662589 and 10 more]; PIK3C2G [PMID 164238, 7624799, 7713498, 7961848, 8246984, 8662589 and 19 more]; PIK3CA [PMID 164238, 2174051, 7624799, 7713498, 8246984, 8662589 and 10 more]; PIK3CB [PMID 164238, 2174051, 7624799, 7713498, 8246984, 8662589 and 10 more]; PIK3CD [PMID 164238, 2174051, 7624799, 7713498, 8246984, 8662589 and 10 more]; PIK3CG [PMID 164238, 2174051, 7624799, 7713498, 8246984, 8662589 and 10 more]; PIK3R1 [PMID 164238, 2174051, 7624799, 7713498, 8246984, 8662589 and 10 more]; PIK3R2 [PMID 164238, 2174051, 7624799, 7713498, 8246984, 8662589 and 10 more]; PIK3R3 [PMID 164238, 2174051, 7624799, 7713498, 8246984, 8662589 and 10 more]; PIK3R5 [PMID 164238, 2174051, 7624799, 7713498, 8246984, 8662589 and 11 more]; PIP4K2A [PMID 164238, 7852364, 8662589, 8841185, 8955136, 9043658 and 5 more]; PIP4K2B [PMID 164238, 7852364, 8662589, 8841185, 8955136, 9043658 and 6 more]; PIP4K2C [PMID 164238, 7852364, 8662589, 8841185, 8955136, 9043658 and 5 more]; PIP5K1A [PMID 164238, 1850246, 1851250, 2170402, 2174884, 7852364 and 12 more]; PIP5K1B [PMID 164238, 1850246, 1851250, 2174884, 7852364, 7961848 and 12 more]; PIP5K1C [PMID 164238, 1850246, 1851250, 2174884, 7852364, 7961848 and 12 more]; PLCB3 [PMID 164238, 1644792, 2167438, 7607669, 7612006, 7633416 and 23 more]; PLCB4 [PMID 164238, 1644792, 2167438, 7607669, 7612006, 7633416 and 23 more]; PLCD1 [PMID 164238, 1644792, 2167438, 7607669, 7612006, 7633416 and 22 more].
PI4KB catalyses a step that precedes the step catalysed by PLCD3 [PMID 164238, 1644792, 2167438, 7607669, 7612006, 7633416 and 22 more]; PLCD4 [PMID 164238, 1644792, 2167438, 7607669, 7612006, 7633416 and 22 more]; PLCE1 [PMID 164238, 1644792, 2167438, 7607669, 7612006, 7633416 and 22 more]; PLCG1 [PMID 164238, 1644792, 2167438, 7607669, 7612006, 7633416 and 23 more]; PLCG2 [PMID 164238, 1644792, 2167438, 7607669, 7612006, 7633416 and 22 more]; PLCH1 [PMID 164238, 1644792, 2167438, 7607669, 7612006, 7633416 and 22 more]; PLCH2 [PMID 164238, 1644792, 2167438, 7607669, 7612006, 7633416 and 23 more]; PLCL1 [PMID 164238, 1644792, 2167438, 7607669, 7612006, 7633416 and 22 more]; PLCXD2 [PMID 164238, 1644792, 2167438, 7607669, 7612006, 7633416 and 22 more]; PLCZ1 [PMID 164238, 1644792, 2167438, 7607669, 7612006, 7633416 and 22 more]; SYNJ1 [PMID 7721860, 7761412, 9211928, 9367159, 10358929, 10764818 and 1 more]; SYNJ2 [PMID 7721860, 7761412, 9211928, 9367159, 10358929, 10764818 and 1 more]; TPTE2 [PMID 7556092, 9043658, 9211928, 9367831, 10358929, 11493657].
PI4KB controls consumption of 1-phosphatidyl-1D-myo-inositol 3-phosphate(3-) [PMID 9211928, 9367159, 10358929]; 1-phosphatidyl-1D-myo-inositol 4,5-bisphosphate [PMID 7961848, 9043658, 9211928, 10358929, 11493657]; 1-phosphatidyl-1D-myo-inositol 5-phosphate(3-) [PMID 7961848, 9043658, 9211928, 9367159, 10358929, 11493657]; 1-phosphatidyl-1D-myo-inositol(1-) [PMID 164238, 8662589, 9405935, 10101268, 10559940, 11279162 and 2 more].
PI4KB controls production of 1-phosphatidyl-1D-myo-inositol 3,4-bisphosphate(5-) [PMID 9211928, 9367159, 10358929]; 1-phosphatidyl-1D-myo-inositol 4,5-bisphosphate [PMID 7961848, 9043658, 9211928, 9367159, 10358929, 11493657]; 1-phosphatidyl-1D-myo-inositol 4-phosphate(3-) [PMID 164238, 8662589, 12324459]; 1-phosphatidyl-1D-myo-inositol 5-phosphate(3-) [PMID 7961848, 9043658, 9211928, 10358929, 11493657].